Reaction: Coniferyl alcohol + Acetyl-CoA <=> Coniferyl acetate + CoA
KEGG reaction R10253

## Equation
Coniferyl alcohol + Acetyl-CoA <=> Coniferyl acetate + CoA

## Compounds
- CoA (C00010, C21H36N7O16P3S)
- Acetyl-CoA (C00024, C23H38N7O17P3S)
- Coniferyl alcohol (C00590, C10H12O3)
- Coniferyl acetate (C20225, C12H14O4)

## Substrate-product pairs
- CoA / Acetyl-CoA (RC00004)
- Coniferyl alcohol / Coniferyl acetate (RC00041)

## Pathways
- Phenylpropanoid biosynthesis (map00940)

## Enzymes
- (EC 2.3.1.-)

## Orthologs
- coniferyl alcohol acyltransferase (CFAT, K17054)

## Comment
- coniferyl alcohol acyltransferase (CFAT)

## Cross-references
- RHEA: 64619
